# SARS-CoV-2 replication and transcription complex
Organism: Severe acute respiratory syndrome coronavirus 2
Complex Portal accession: CPX-6442
Also called: mini RTC; RTC; replication-transcription complex; E-RTC; elongation RTC
Assembly: Heterohexamer

Replication and transcription complex (RTC) of the SARS-CoV-2 coronavirus which consists of the polymerase complex (CPX-5742) and 2 helicase molecules (nsp13). Although coronavirus nsp13s have been proposed to unwind RNA in the 5' to 3' direction, the 5' extension of template RNA is fed into the active site of SARS-CoV-2 nsp13 in the 3' to 5' direction. RNA polymerase has been known to possess a “backtrack” feature, in which the productive elongation and translocation complexes are in the same conformation to facilitate reversible backward motion during RNA synthesis. The SARS-CoV-2 RTC structure suggests it has the same function here. The nsp12 nucleotidyltransferase (NiRAN) domain possesses guanylyltransferase activity, catalyzing the formation of the cap core structure (GpppA) on the nascent mRNA. ADP-Mg2+ binds in the catalytic site of this domain.

Properties: One of the nsp13 molecules stabilizes the overall architecture of the complex by interacting with both nsp7-nsp8-nsp12-RNA and the second nsp13 protein. This anchors the 5'-extension of RNA template, and enables continue transcription using the 5′ leader as a template, possibly by a second RTC complex. Orientation shifts of nsp13 results in its variable interactions with other components of this complex. While the second nsp13 molecule strongly binds to nsp12, the first makes only a weak hydrophobic contact. nsp9 monomer (P0DTD1-PRO_0000449627, not dimer CPX-5687) inhibits nsp12 guanylyltransferase activity.

Gene Ontology: RNA-directed 5'-3' RNA polymerase activity (GO:0003968); double-stranded RNA binding (GO:0003725); viral RNA genome replication (GO:0039694); viral RNA-directed RNA polymerase complex (GO:0031381); guanylyltransferase activity (GO:0070568); RNA helicase activity (GO:0003724)

Components:
- rep processed chain (Replicase polyprotein 1ab, UniProt P0DTD1-PRO_0000449625), 1 copy
- rep processed chain (Replicase polyprotein 1ab, UniProt P0DTD1-PRO_0000449626), 2 copies
- rep processed chain (Replicase polyprotein 1ab, UniProt P0DTD1-PRO_0000449629), 1 copy
- rep processed chain (Replicase polyprotein 1ab, UniProt P0DTD1-PRO_0000449630), 2 copies

Disease: Severe acute respiratory syndrome (SARS) [EFO:0000694]: A viral respiratory infection caused by the SARS coronavirus. It is transmitted through close person-to-person contact. It is manifested with high fever, headache, dry cough and myalgias. It may progress to pneumonia and cause death.
EC: 2.7.7.48, 3.6.4.13, 2.7.7.50
Rhea reactions: RHEA:13065, RHEA:21248, RHEA:54592, RHEA:60836, RHEA:60844
PDB structures: 7krn, 7kro, 6xez, 7cxm, 7cxn
EMDB maps: EMD-23007, EMD-23008, EMD-22160, EMD-30492, EMD-30493
Evidence: physical interaction evidence used in manual assertion (ECO:0000353); intact:EBI-25816865
References: PMID 32277040, PMID 16228002, PMID 19875418, PMID 31138817, PMID 31987001, PMID 18255185, PMID 32015508, PMID 33232691, PMID 32783916, PMID 33208736